Category: Other;TF Gene Candidate;Transcription Regulatory Activity: heterochromatin interaction/binding
Organism: Homo sapiens
Source: Lambert2018, tfcat annot

Members (4):
1. HMGN1, KDM5C, PML, TGS1